A human gene variant entry

## Variations
- mutations; OmimVar: 102630

## Networks
- Cytoskeleton in muscle cells (nt06539)

## Diseases
- Juvenile-onset dystonia (H01255)
- Baraitser-Winter syndrome (H02023)

Name of this variant: ACTB gain of function mutation
KEGG variant 60v2, Homo sapiens
Type: 
Gene: ACTB  actin beta

## References
- Riviere JB et al. De novo mutations in the actin genes ACTB and ACTG1 cause Baraitser-Winter syndrome. Nat Genet 44:440-4, S1-2 (2012) doi:10.1038/ng.1091
- Hundt N et al. Molecular mechanisms of disease-related human beta-actin mutations p.R183W and p.E364K. FEBS J 281:5279-91 (2014) doi:10.1111/febs.13068
